Pathway figure: The single-strand break (SSB) repair and the effect of PARP inhibition
Paper: Monitoring Pharmacological Treatment of Breast Cancer with MRI. Wiktoria Mytych, et al. Curr Issues Mol Biol. 2025 Oct;47(10). PMC12564677, F7

Caption: Schematic overview of the single-strand break (SSB) repair and the effect of PARP inhibition. Single-strand break (SSB) is caused by DNA damage during which PARP attaches to damaged DNA and is PARylated in an NAD+-dependent manner. This pathway calls on repair complex and re-establishes the integrity of DNA. The inhibition of PARP (PARPi) interferes with PARylation, as a result, locking PARP on the DNA, and SSBs are not repaired. Unrepaired SSBs become transformed into the double-strand breaks (DSBs). The survival of cells can be achieved through the DSB repair machinery; nevertheless, cells with dysfunctional homologous recombination, e.g., with mutated BRCA1/2, are unable to repair DSBs, causing cell death. The figure accentuates the pathway of normal SSB repair to the lethal effects of PARP inhibition in homologous recombination defective cells. In Table 2, we have summarized the information of PARP inhibitors use in therapy
